1,3,5-tribromobenzene
Gallus gallus, Comparative Toxicogenomics Database, MeSH C055383

1,3,5-tribromobenzene analog results in increased expression of mRNA:
- BCL2, GSTA3, PTGS2 (PMID 26318274)

1,3,5-tribromobenzene analog results in decreased expression of mRNA:
- CDKN1A, SLC7A5, SULT6B1 (PMID 26318274)

Interactions in context:
- 1,3,5-tribromobenzene analog inhibits the reaction [Testosterone results in increased activity of AR protein] (PMID 26318274)
